Organism: Chlorobium limicola (strain DSM 245 / NBRC 103803 / 6330)

Sub-pathway: succinate from succinyl-CoA (ligase route)
Step 1 of 1: Succinate--CoA ligase [ADP-forming] subunit beta, gene sucC (Clim_1943), UniProt B3EFL3, EC 6.2.1.5
  succinyl-CoA + ADP + phosphate => succinate + ATP + CoA [RHEA:17661]
  succinyl-CoA + GDP + phosphate => GTP + succinate + CoA [RHEA:22120]
  Cofactors: Mg(2+)
  Evidence for the pathway: by sequence model

Pathway: tricarboxylic acid cycle (carbohydrate metabolism) in Chlorobium limicola (strain DSM 245 / NBRC 103803 / 6330).
